Source: MetaCyc pathway diagram

Processes:
1. thr => H+ + (2Z)-2-aminobut-2-enoate + H2O
2. (2Z)-2-aminobut-2-enoate => 2-iminobutanoate
3. H+ + 2-iminobutanoate + H2O => 2-oxobutanoate + ammonium
   catalysed by: RidA
4. 2-oxobutanoate => 5-hydroxy-2-oxopentanoate
5. 5-hydroxy-2-oxopentanoate => 2-oxopent-4-enoate + H2O
6. A + 2-oxopent-4-enoate => A(H2) + 2-oxopenta-3,4-dienoate
7. 2-oxopenta-3,4-dienoate => 2-oxohexa-4,5-cyclopropyl-5-enoate
8. acetyl-CoA + 2-oxohexa-4,5-cyclopropyl-5-enoate + H2O => H+ + coenzyme A + 3-hydroxy-3-carboxy-4,5-cyclopropylhex-5-enoate
9. 3-hydroxy-3-carboxy-4,5-cyclopropylhex-5-enoate => 2-hydroxy-3-carboxy-4,5-cyclopropylhex-5-enoate
10. 2-hydroxy-3-carboxy-4,5-cyclopropylhex-5-enoate + A => 2-oxo-3-carboxy-4,5-cyclopropylhex-5-enoate + A(H2)
11. 2-oxo-3-carboxy-4,5-cyclopropylhex-5-enoate + H+ => CO2 + β-methylenecyclopropyl pyruvate
12. β-methylenecyclopropyl pyruvate + ala => hypoglycin A + pyruvate
   catalysed by: β-methylenecyclopropyl-pyruvate aminotransferase
13. hypoglycin A + glutathione => hypoglycin B + L-cysteinylglycine
   catalysed by: hypoglycin A gamma-glutamyl transpeptidase
14. 2-oxohexa-4,5-cyclopropyl-5-enoate + an aminated amino group donor => a deaminated amino group donor + L-α-(methylenecyclopropyl)-glycine

This is the pathway hypoglycin biosynthesis

Identifier: PWY-5826
